RHEA:40667: 2-aminoprop-2-enoate = 2-iminopropanoate

Left side:
- 2-aminoprop-2-enoate [2-ammonioprop-2-enoate]: CHEBI:76565; formula C3H5NO2, charge 0; SMILES C=C([NH3+])C(=O)[O-]
Right side:
- 2-iminopropanoate [2-iminiopropionate]: CHEBI:44400; formula C3H5NO2, charge 0; SMILES CC(=[NH2+])C(=O)[O-]
Reaction SMILES (left to right): C=C([NH3+])C(=O)[O-]>>CC(=[NH2+])C(=O)[O-]
Status: approved, chemically balanced.
Cross-references: EcoCyc RXN-15124; MetaCyc RXN-15124; KEGG R11100
Comment: This reaction can occur spontaneously. RHEA:40667 part of RHEA:13441 RHEA:40667 part of RHEA:13965 RHEA:40667 part of RHEA:13977 RHEA:40667 part of RHEA:15445 RHEA:40667 part of RHEA:18121 RHEA:40667 part of RHEA:18873 RHEA:40667 part of RHEA:19169 RHEA:40667 part of RHEA:19553 RHEA:40667 part of RHEA:21704 RHEA:40667 part of RHEA:22424 RHEA:40667 part of RHEA:24927 RHEA:40667 part of RHEA:24931 RHEA:40667 part of RHEA:64740 RHEA:40667 part of RHEA:64744 RHEA:40667 part of RHEA:64748 RHEA:40667 part of RHEA:64752 RHEA:40667 part of RHEA:64756 RHEA:40667 part of RHEA:64760 RHEA:40667 part of RHEA:75355 RHEA:40667 part of RHEA:87327

Literature: PMID:8236444, PMID:4750769, PMID:14596599
